One subsystem of Published model T_Maritima, a genome-scale metabolic model of Thermotoga maritima MSB8: 6 reactions and 8 genes.
The model file names no subsystems; reactions are grouped by the subsystem or pathway that their identifiers have in BiGG, VMH, KEGG or MetaCyc, so a group may be only a fragment of its pathway.

1. alanine racemase, EC 5.1.1.1
   L-Alanine <=> D-Alanine  (cytoplasm)

2. aspartyl-tRNA(Asn) amidotransferase, EC 6.3.5.6
   asptrna_asn + ATP + L-Glutamine + H2O => ADP + L-Asparaginyl-tRNA(Asn) + L-Glutamate + H+ + Phosphate  (cytoplasm)
   Genes: TM_1272 and TM_1273 and TM_0252

3. aspartate transaminase, EC 2.6.1.1
   2-Oxoglutarate + L-Aspartate <=> L-Glutamate + Oxaloacetate  (cytoplasm)
   Genes: TM_1698 or TM_1255

4. e L-alanine-alpha-keto acid aminotransferase, EC 2.6.1.12
   L-Alanine + Oxaloacetate <=> L-Aspartate + Pyruvate  (cytoplasm)
   Genes: TM_1400

5. argininosuccinate synthase, reversible
   L-Aspartate + ATP + L-Citrulline <=> AMP + N(omega)-(L-Arginino)succinate + H+ + Diphosphate  (cytoplasm)
   Genes: TM_1780

6. L-aspartase, EC 4.3.1.1
   L-Aspartate <=> Fumarate + Ammonium  (cytoplasm)
   Genes: TM_0444

Subsystem: Alanine and Aspartate Metabolism